ATP18 (SGD:S000007247)
GO-CAM causal activity model. Organism: Saccharomyces cerevisiae S288C.

Annotated activities:
- ATP18 acts in protein-containing complex assembly (output proton-transporting ATP synthase complex) [mutant phenotype: PMID 20219971]
- ATP18 acts in mitochondrial proton-transporting ATP synthase complex assembly [mutant phenotype: PMID 20219971]
- ATP18 acts in proton motive force-driven ATP synthesis [mutant phenotype: PMID 9867878]
Other statements:
- ATP18 (contributes to proton-transporting ATP synthase activity, rotational mechanism) [direct assay: PMID 20691145]
- ATP18 (located in mitochondrion) [high throughput direct assay: PMID 24769239]
- ATP18 (part of proton-transporting ATP synthase complex) [direct assay: PMID 20219971]
- ATP18 (part of proton-transporting ATP synthase complex) [mutant phenotype: PMID 9867807]